Reaction: UDP-beta-L-rhamnose (MNXM1104675) + NADP(+) (MNXM5) = UDP-4-dehydro-6-deoxy-alpha-D-glucose (MNXM1371495) + H(+) (MNXM1) + NADPH (MNXM738702)
Mass and charge balanced.
Compounds:
- UDP-beta-L-rhamnose (MNXM1104675; chebi:83836), C15H22N2O16P2, charge -2, SMILES C[C@@H]1O[C@H](OP(=O)([O-])OP(=O)([O-])OC[C@H]2O[C@@H](N3C=CC(=O)NC3=O)[C@H](O)[C@@H]2O)[C@H](O)[C@H](O)[C@H]1O
- NADP(+) (MNXM5; chebi:58349), C21H25N7O17P3, charge -3, SMILES NC(=O)C1=CC=C[N+]([C@@H]2O[C@H](COP(=O)([O-])OP(=O)([O-])OC[C@H]3O[C@@H](N4C=NC5=C4N=CN=C5N)[C@H](OP(=O)([O-])[O-])[C@@H]3O)[C@@H](O)[C@H]2O)=C1
- UDP-4-dehydro-6-deoxy-alpha-D-glucose (MNXM1371495; chebi:85329), C15H20N2O16P2, charge -2, SMILES C[C@H]1O[C@H](OP(=O)([O-])OP(=O)([O-])OC[C@H]2O[C@@H](N3C=CC(=O)NC3=O)[C@H](O)[C@@H]2O)[C@H](O)[C@@H](O)C1=O
- H(+) (MNXM1; mnx:PROTON), H, charge 1, SMILES [H+]
- NADPH (MNXM738702; chebi:57783), C21H26N7O17P3, charge -4, SMILES NC(=O)C1=CN([C@@H]2O[C@H](COP(=O)([O-])OP(=O)([O-])OC[C@H]3O[C@@H](N4C=NC5=C4N=CN=C5N)[C@H](OP(=O)([O-])[O-])[C@@H]3O)[C@@H](O)[C@H]2O)C=CC1

The same reaction in each source database:
- KEGG: UDP-L-rhamnose + NADP+ <=> UDP-4-dehydro-6-deoxy-D-glucose + NADPH + H+
- MetaCyc: UDP-beta-L-rhamnose + NADP+ <= UDP-4-dehydro-6-deoxy-alpha-D-glucose + NADPH + H+
- ModelSEED: NADPH + H+ + UDP-4-oxo-6-deoxy-D-glucose = NADP + UDP-L-rhamnose

Names: UDP-L-rhamnose:NADP+ 4-oxidoreductase (3,5-epimerizing); R03879
EC numbers: 1.1.1.-
Source identifiers: KEGG R03879, MetaCyc RXN-5481, ModelSEED rxn02735
MetaNetX MNXR151311
